MNXR100030: Glutaminase

Reaction: L-glutamine (MNXM37) + H2O (WATER) = NH4(+) (MNXM729302) + L-glutamate (MNXM741173)
Mass and charge balanced.
EC numbers: 1.4.1.13 (glutamate synthase (NADPH)); 1.4.1.14 (glutamate synthase (NADH)); 1.4.7.1 (glutamate synthase (ferredoxin)); 2.4.2; 2.4.2.14 (amidophosphoribosyltransferase); 2.6.1.85 (aminodeoxychorismate synthase); 3.5.1.2 (glutaminase); 3.5.1.38 (glutamin-(asparagin-)ase); 4.3.1; 4.3.3.6 (pyridoxal 5'-phosphate synthase (glutamine hydrolyzing)); 6.3.4.2 (CTP synthase (glutamine hydrolyzing)); 6.3.5.2 (GMP synthase (glutamine-hydrolyzing)); 6.3.5.4 (asparagine synthase (glutamine-hydrolyzing)); 6.3.5.5 (carbamoyl-phosphate synthase (glutamine-hydrolyzing)); 6.3.5.7 (glutaminyl-tRNA synthase (glutamine-hydrolyzing))

The same reaction in each source database:
- BiGG GAM (Glutaminase): L-Glutamate + Ammonium = L-Glutamine + H2O H2O
- BiGG GLUN (Glutaminase): L-Glutamate + Ammonium = L-Glutamine + H2O H2O
- BiGG GLUN_1 (Glutaminase): L-Glutamate + H+ + Ammonia = L-Glutamine + H2O H2O
- BiGG GLUNm (Glutaminase (mitochondrial)): L-Glutamate + Ammonium = H2O H2O + L-Glutamine
- BiGG GLUNpp (Glutaminase): L-Glutamate + Ammonium = L-Glutamine + H2O H2O
- KEGG R00256 (L-glutamine amidohydrolase): L-Glutamine + H2O <=> L-Glutamate + Ammonia
- MetaCyc GLUTAMIN-RXN: L-glutamine + H2O => L-glutamate + ammonia + H+
- MetaCyc RXN-22710: 2 L-glutamine + 2 H2O => 2 L-glutamate + 2 ammonia + 2 H+
- Rhea 15889: L-glutamine + H2O = L-glutamate + NH4(+)
- SABIO-RK 762: H2O + L-Glutamine = L-Glutamate + NH3
- ModelSEED rxn00189 (L-Glutamine amidohydrolase; Glutaminase A; L-glutaminase; L-glutamine amidohydrolase; R00256; glutaminase; glutaminase I; glutamine aminohydrolase): H2O + L-Glutamine = NH3 + L-Glutamate
- ModelSEED rxn19831 (L-glutaminase; GLUTAMIN-RXN.m; Glutaminase A; L-Glutamine amidohydrolase; L-glutamine amidohydrolase; glutaminase; glutaminase I; glutamine aminohydrolase): H2O + L-Glutamine = NH3 + L-Glutamate
- ModelSEED rxn29962 (glutaminase; GLUNpp; Glutaminase A; L-Glutamine amidohydrolase; L-glutaminase; L-glutamine amidohydrolase; glutaminase I; glutamine aminohydrolase): H2O + L-Glutamine = NH3 + L-Glutamate
- ModelSEED rxn30024 (glutaminase; GLUN; Glutaminase A; L-Glutamine amidohydrolase; L-glutaminase; L-glutamine amidohydrolase; glutaminase I; glutamine aminohydrolase): H2O + L-Glutamine = NH3 + L-Glutamate
- ModelSEED rxn30680 (GLUTAMIN-RXN; Glutaminase A; L-Glutamine amidohydrolase; L-glutaminase; L-glutamine amidohydrolase; glutaminase; glutaminase I; glutamine aminohydrolase; reac_370): H2O + L-Glutamine = NH3 + L-Glutamate
- ModelSEED rxn34787 (glutaminase; Glutaminase A; L-Glutamine amidohydrolase; L-glutaminase; L-glutamine amidohydrolase; R_GAM; glutaminase I; glutamine aminohydrolase): H2O + L-Glutamine = NH3 + L-Glutamate
- VMH GLUN: Water + L-glutamine => Ammonium + L-glutamate
- VMH GLUNm: Water + L-glutamine => L-glutamate + Ammonium
- VMH HMR_9802: Water + L-glutamine => Ammonium + L-glutamate
